# 50S ribosomal protein L31 type B (ykgM, b0296, UniProt P0A7N1)

Organism: Escherichia coli K-12 MG1655
General function: translation

## Gene Ontology
Function: cellular response to zinc ion starvation; ribosome; structural constituent of ribosome; translation